paerucumarin biosynthesis protein PvcD
KEGG ortholog K25525
Symbol: pvcD

Reactions catalysed
  (2E)-3-(4-Hydroxyphenyl)-2-isocyanoprop-2-enoate <=> Paerucumarin (R12884)

Pathways
  Biosynthesis of various other secondary metabolites (map00997)
  Biosynthesis of secondary metabolites (map01110)

Modules
  Paerucumarin biosynthesis, tyrosine => paerucumarin (M01068)

Genes in model organisms
  Pseudomonas aeruginosa PAO1: pvcD

Cross-references
  COG: COG2863

References
  Clarke-Pearson MF and Brady SF. Paerucumarin, a new metabolite produced by the pvc gene cluster from Pseudomonas  aeruginosa. J Bacteriol 190:6927-30 (2008) doi:10.1128/JB.00801-08
  Stintzi A et al. Novel pyoverdine biosynthesis gene(s) of Pseudomonas aeruginosa PAO. Microbiology (Reading) 142 ( Pt 5):1181-1190 (1996) PMID:8704959
